Apobec1, apolipoprotein B mRNA editing enzyme, catalytic polypeptide 1 (Mus musculus)
============================================================

Lipid-related gene in the LIPID MAPS Proteome Database (LMP002287). Gene ID 11810. UniProt P51908.

Synonyms: Cdar1
Alternate names: C->U-editing enzyme APOBEC-1; apolipoprotein B editing complex 1
Map Location: 6 F1 6 57.68 cM
EC Number: 3.5.4.-
Cofactor: Name=Zn(2+); Xref=ChEBI:CHEBI:29105; Evidence={ECO:0000250};
Function: Catalytic component of the apolipoprotein B mRNA editing enzyme complex which is responsible for the postranscriptional editing of a CAA codon for Gln to a UAA codon for stop in the APOB mRNA. May also play a role in the epigenetic regulation of gene expression by participating in DNA demethylation. {ECO:0000269 PubMed:21496894}.
Similarity: Belongs to the cytidine and deoxycytidylate deaminase family. {ECO:0000305}.
Subcellular Location: Cytoplasm {ECO:0000250}.
Subunit: Homodimer. Part of the apolipoprotein B mRNA editing complex with APC. Interacts with HNRPAB and SYNCRIP (By similarity). {ECO:0000250}.
Tissue Specificity: Expressed in the spleen. Expressed at lower level in the kidney, testis, lung, brain and liver. {ECO:0000269 PubMed:12859895}.
BioCyc pathways: (deoxy)ribose phosphate degradation; pyrimidine deoxyribonucleosides degradation; pyrimidine ribonucleosides degradation II
Reactome pathways: Formation of the Editosome
GO function: AU-rich element binding (IDA); hydrolase activity, acting on carbon-nitrogen (but not peptide) bonds, in cyclic amidines (IEA); zinc ion binding (IEA)
GO process: cellular response to insulin stimulus (IEA); cytidine to uridine editing (IMP); defense response to virus (IEA); DNA demethylation (IDA); lipoprotein biosynthetic process (IGI); lipoprotein metabolic process (IMP); lipoprotein transport (IGI); mRNA modification (IMP); mRNA processing (IEA); mRNA stabilization (IDA); negative regulation of methylation-dependent chromatin silencing (IMP); regulation of cell proliferation (IGI); response to calcium ion (IEA); response to drug (IEA); response to ethanol (IEA); response to gamma radiation (IMP); response to osmotic stress (IEA); response to zinc ion (IEA)
GO component: cytoplasm (ISS)
Domains: APOBEC-like, C-terminal; APOBEC/CMP deaminase, zinc-binding; Cytidine_deaminase-like